Curated chemical-gene interactions, Comparative Toxicogenomics Database
Organism: Helicoverpa armigera

The compound results in increased expression of mRNA:
- CYB5A (PMID 10620039)

Effects on cell and tissue processes:
- [[Chlorpyrifos co-treated with Dichlorvos co-treated with the compound] results in increased positive regulation of transferase activity] which results in increased glutathione transferase activity, in Tissues (PMID 28923727)
- [Chlorpyrifos co-treated with Dichlorvos co-treated with the compound] results in increased positive regulation of transferase activity, in Tissues (PMID 28923727)

Compound: cypermethrin (MeSH C017160)
